A drug group

Class
- Antineoplastic
- DG03137  MEK inhibitor
- Metabolizing enzyme substrate
- DG01892  CYP1A2 substrate
- DG01642  CYP2C9 substrate
- DG01639  CYP2C19 substrate
- DG02855  CYP2E1 substrate
- DG01633  CYP3A/CYP3A4 substrate
- DG02913  CYP3A4 substrate
- DG02925  CYP3A5 substrate
- DG02924  UGT substrate
- DG03183  UGT1A1 substrate
- DG03184  UGT1A3 substrate

The drug group described above: Selumetinib
KEGG drug group DG01414

Members
- D09666  Selumetinib (USAN/INN)
- D10024  Selumetinib sulfate (JAN/USAN)  <JP/US>

Comment
- ATC code: L01EE04
